Reaction: H+ + NADPH + O2 + 24-Hydroxycholesterol <-> H2O + NADP+ + (24S)-Cholest-5-ene-3beta,7alpha,24-triol (SABIO-RK)